Caption: A proposed scheme of LM regulation during the reproductive cycle of female A. aegypti mosquitoes. The expression of LM genes was repressed by the HNF4-mediated JH/Met pathway during the PE phase and was activated through the HNF4-mediated 20E/EcR pathway as well as by amino acid/TOR signaling pathway during the PBM phase.
Paper: Hormone and receptor interplay in the regulation of mosquito lipid metabolism. Xueli Wang, et al. Proc Natl Acad Sci U S A. 2017 Mar 28;114(13):E2709-E2718. PMC5380040, F7
Pathway figure: A proposed scheme of LM regulation during the reproductive cycle of female A
